Disulfides (cpd26977) in ModelSEED biochemistry

formula R2S2, charge 0; SMILES *SS*

Synonyms: a disulfide

MetaCyc Disulfides

Formed in:
- H2S2O3 + 2 Thiols <=> H+ + Sulfite + H2S + Disulfides (rxn24684, EC 2.8.1.3)
- O2 + L-Cysteine-Desulfurases + 2 Thiols <=> H2O + 2 H+ + H2S + Disulfides + Protein-formylglycine (rxn44053, EC 1.8.3.7)